A KEGG ortholog group

## Reactions catalysed
  Cholest-4-en-3-one + 2 Reduced [2Fe-2S] ferredoxin + Oxygen <=> (25R)-26-Hydroxycholest-4-en-3-one + 2 Oxidized [2Fe-2S] ferredoxin + H2O (R11358)
  (25R)-26-Hydroxycholest-4-en-3-one + 2 Reduced [2Fe-2S] ferredoxin + Oxygen <=> (25R)-26-Oxocholest-4-en-3-one + 2 Oxidized [2Fe-2S] ferredoxin + 2 H2O (R11359)
  (25R)-26-Oxocholest-4-en-3-one + 2 Reduced [2Fe-2S] ferredoxin + Oxygen <=> (25R)-3-Oxocholest-4-en-26-oate + 2 Oxidized [2Fe-2S] ferredoxin + H2O (R11360)
  Cholest-4-en-3-one + 6 Reduced [2Fe-2S] ferredoxin + 3 Oxygen <=> (25R)-3-Oxocholest-4-en-26-oate + 6 Oxidized [2Fe-2S] ferredoxin + 4 H2O (R11361)

## Pathways
  Steroid degradation (map00984)
  Microbial metabolism in diverse environments (map01120)

## Functional classification
  KEGG Orthology (KO) > Brite Hierarchies > Protein families: metabolism > Cytochrome P450
  Enzymes > 1. Oxidoreductases > 1.14  Acting on paired donors, with incorporation or reduction of molecular oxygen > 1.14.15  With reduced iron-sulfur protein as one donor, and incorporation of one atom of oxygen into the other donor > 1.14.15.28  this ortholog [(25R)-3-oxocholest-4-en-26-oate forming]
  Cytochrome P450 > Cytochrome P450, bacteria type > CYP142 family

This ortholog is cholest-4-en-3-one 26-monooxygenase.
KEGG ortholog K16046
Symbol: CYP142
EC: 1.14.15.28

## Genes in model organisms
  Mycobacterium tuberculosis H37Rv: cyp142

## Cross-references
  COG: COG2124

## References
  Johnston JB et al. Functional redundancy of steroid C26-monooxygenase activity in Mycobacterium tuberculosis revealed by biochemical and genetic analyses. J Biol Chem 285:36352-60 (2010) PMID:20843794 [CYP142A1]
